EC 1.1.1.199: (S)-usnate reductase (BRENDA)
Reaction: (6R)-2-acetyl-6-(3-acetyl-2,4,6-trihydroxy-5-methylphenyl)-3-hydroxy-6-methyl-2,4-cyclohexadien-1-one + NAD+ = (S)-usnate + NADH + H+
Class: Oxidoreductases > Acting on the CH-OH group of donors > With NAD+ or NADP+ as acceptor
Synonyms: L-usnic acid dehydrogenase

Protein in Evernia prunastri: studied in [Estevez 1981, Avalos 1987, Avalos 1989]
Natural substrates and products in Evernia prunastri: L-usnic acid + NADH -> NAD+ + 2-acetyl-6-(3-acetyl-2,4,6-trihydroxy-5-methyl-phenyl)-3-hydroxy-6-methyl-cyclohexa-2,4-dienone [Estevez 1981, Avalos 1987]
Cofactors in Evernia prunastri: NADH (strict requirement for NADH, not replaceable by NADPH) [Estevez 1981]
Inhibitors (-) in Evernia prunastri: fillipin [Avalos 1989]
Source tissue in Evernia prunastri: thallus [Estevez 1981, Avalos 1987]
Molecular weight in Evernia prunastri: 450000 Da (gel filtration) [Estevez 1981]
pH optimum in Evernia prunastri: 8 [Estevez 1981]
pH range in Evernia prunastri: 6.8-9.2 [Estevez 1981]; 6.8 (about 20% of maximal activity) [Estevez 1981]; 9.2 (about 50% of maximal activity) [Estevez 1981]
Temperature optimum in Evernia prunastri: 30 °C [Estevez 1981]
Temperature range in Evernia prunastri: 22-37 °C [Estevez 1981]; 22 °C (about 30% of maximal activity) [Estevez 1981]; 37 °C (about 35% of maximal activity) [Estevez 1981]
Stability in Evernia prunastri: thermolabile [Estevez 1981]

References:
[Estevez 1981] Estevez, M.P.; Legaz, E.; Olmeda, L.; Perez, F.J.; Vicente, C. Purification and properties of a new enzyme from Evernia prunastri, which reduces L-usnic acid (1981), Z. Naturforsch. C, 36, 35-39.
[Avalos 1987] Avalos, A.; Vicente, C. Equivalence between Pfr and cyclic AMP in the induction of D-usnic acid dehydrogenase in the lichen Evernia prunastri (1987), Plant Physiol., 84, 803-807.
[Avalos 1989] Avalos, A.; Vicente, C. Action of filipin on phytochrome-modulated D-usnic acid: NAD+(H) oxidoreductase activity in the lichen Evernia prunastri (1989), J. Plant Physiol., 135, 478-482.